An enzyme

[Reaction]
* UDP-glucose + coniferyl alcohol = UDP + coniferin

[Reactions in KEGG]
* UDP-glucose + Sinapyl alcohol <=> UDP + Syringin (R03605)
* UDP-glucose + 4-Coumaryl alcohol <=> UDP + 4-Hydroxycinnamyl alcohol 4-D-glucoside (R04005)
* UDP-glucose + Coniferyl alcohol <=> UDP + Coniferin (R02594)

[Substrates]
* UDP-glucose; coniferyl alcohol

[Products]
* UDP; coniferin

[Pathways]
* Phenylpropanoid biosynthesis (map00940)
* Biosynthesis of secondary metabolites (map01110)

The enzyme described above: coniferyl-alcohol glucosyltransferase
EC 2.4.1.111
Class: Transferases > Glycosyltransferases > Hexosyltransferases
Systematic name: UDP-glucose:coniferyl-alcohol 4'-beta-D-glucosyltransferase
Also called: uridine diphosphoglucose-coniferyl alcohol glucosyltransferase; UDP-glucose coniferyl alcohol glucosyltransferase

[Comment]
* Sinapyl alcohol can also act as acceptor.

[Orthologs]
* coniferyl-alcohol glucosyltransferase (UGT72E, K12356): Arabidopsis UGT72E1, UGT72E3, UGT72E2

[History]
* EC 2.4.1.111 created 1984

[References]
* Ibrahim RK and Grisebach H. Purification and properties of UDP-glucose: coniferyl alcohol glucosyltransferase from suspension culturesof Paul's scarlet rose. Arch Biochem Biophys 176:700-8 (1976) PMID:10853
